GMPR (Homo sapiens): relations recorded in HumanCyc
These relations were computed from reaction records, so a cited paper may support only one of the underlying steps.

GMPR catalyses a step that follows the step catalysed by ADA [PMID 6947796, 12381379]; ADAL [PMID 21755941]; ADAT1; AICDA [PMID 11727199]; AMPD1; AMPD2 [PMID 7646062, 15646034]; AMPD3; AOC1 [PMID 8144586]; AOC2 [PMID 19588076]; AOC3 [PMID 8920635, 19588076]; ASPDH; ASPG [PMID 28542249]; ASRGL1 [PMID 19839645]; ATIC [PMID 11948179]; BTD; CDA [PMID 7923172]; CTH [PMID 10212249, 19261609, 23600844]; DAO [PMID 16616139]; DCTD [PMID 7685356]; F13A1 [PMID 21742792]; F13B [PMID 21742792]; FAAH [PMID 9122178, 9822713]; FAAH2 [PMID 17015445]; FTCD [PMID 12815595]; GDA [PMID 2372926, 3966794, 10075721, 20023034].
GMPR catalyses a step that follows the step catalysed by GNPDA1; GNPDA2; HAL [PMID 8530107]; HMBS [PMID 6769048]; HPRT1 [PMID 3008106, 6093778, 6853490, 8188226, 9132023, 12009299]; IL4I1; KYAT1 [PMID 7883047]; KYAT3; LOX; LOXL1; LOXL2; LOXL3; LOXL4; MAOA [PMID 3996536, 4156831, 11134050, 11812236]; MAOB [PMID 3996536, 4156831, 11134050, 16402116]; NIT2; NTAN1 [PMID 21375249]; NTAQ1 [PMID 19560421]; PADI1 [PMID 12416996]; PADI2 [PMID 12392711]; PADI3 [PMID 11069618]; PADI4 [PMID 10488123]; PADI6 [PMID 12654293, 15087120]; PNPO [PMID 12824491]; QPCT [PMID 12196024].
GMPR catalyses a step that follows the step catalysed by RHAG; RHBG; RHCG; SDS [PMID 18342636]; SDSL [PMID 18342636]; TGM1 [PMID 10196183, 10411887]; TGM2; TGM3; TGM4; TGM5; TGM6; TGM7; UPB1 [PMID 11508704].
GMPR catalyses a step that precedes the step catalysed by GUK1 [PMID 8663313]; NT5C2 [PMID 218932, 1383219, 2159925, 2549385, 2848805, 8188226 and 7 more].
GMPR controls consumption of IMP(2-); ammonium.
GMPR controls production of guanosine 5'-monophosphate(2-).